A compound

Properties:
- Formula: C16H15N4O8S. Na
- Exact mass: 446.0508
- Mol weight: 446.37

The compound described above: Cefuroxime sodium
KEGG compound C08108

Comment:
- Same as: D00915

Cross-references:
- CAS: 56238-63-2
- PubChem: 10308
- ChEBI: 3517
- NIKKAJI: J296.618B
